EC 3.2.1.37: xylan 1,4-beta-xylosidase (BRENDA) (part 4 of 11)
Reaction: Hydrolysis of (1->4)-beta-D-xylans, to remove successive D-xylose residues from the non-reducing termini

Protein in Trichoderma koningii: studied in [Li 2000a]; G-39 [Li 2000b]
Reaction and mechanism in Trichoderma koningii: (Xylbeta(1-4))x + H2O = beta-D-xylopyranose + (Xylbeta(1-4))x-1 (retention of anomeric configuration, two-step mechanism, SN2-like transition state) [Li 2000b]
Natural substrates and products in Trichoderma koningii: xylo-oligosaccharides + H2O -> beta-D-xylose + ? (derived from xylan) [Li 2000a]
Substrates and products in Trichoderma koningii: 2,4-dinitrophenyl beta-D-xylopyranoside + H2O -> 2,4-dinitrophenol + beta-D-xylopyranose (broad tolerance for the aglycone portion of the substrate) [Li 2000a]; 4-chloro-2-nitrophenyl beta-D-xylopyranoside + H2O -> 4-chloro-2-nitrophenol + beta-D-xylopyranose [Li 2000a, Li 2000b]; 4-nitrophenyl beta-D-xylopyranoside + methanol -> 4-nitrophenol + methyl beta-D-xylopyranoside (transxylosylation activity, NMR study in the presence of 15% methanol, v/v; product: very weak peaks of D-xylose-alpha-anomers, most D-xylose-beta-anomers) [Li 2000a]; o-nitrophenyl beta-D-xylopyranoside + H2O -> o-nitrophenol + beta-D-xylopyranose [Li 2000a]; p-nitrophenyl alpha-L-arabinopyranoside + H2O -> p-nitrophenol + alpha-L-arabinopyranose [Li 2000a]; p-nitrophenyl beta-D-xylopyranoside + H2O -> p-nitrophenol + beta-D-xylopyranose [Li 2000a]; 2,4-dinitrophenyl-beta-D-xylopyranoside + H2O -> 2,4-dinitrophenol + beta-D-xylopyranose [Li 2000b]; 2,5-dinitrophenyl-beta-D-xylopyranoside + H2O -> 2,5-dinitrophenol + D-xylopyranose [Li 2000b]; 2-nitrophenyl beta-D-xylopyranoside + H2O -> 2-nitrophenol + beta-D-xylopyranose [Li 2000b]; 3,4-dinitrophenyl beta-D-xylopyranoside + H2O -> 3,4-dinitrophenol + beta-D-xylopyranose [Li 2000b]; 3-nitrophenyl beta-D-xylopyranoside + H2O -> 3-nitrophenol + D-xylopyranose [Li 2000b]; 4-cyanophenyl-beta-D-xylopyranoside + H2O -> 4-cyanophenol + beta-D-xylopyranose [Li 2000b]; 4-nitrophenyl beta-D-xylopyranoside + H2O -> 4-nitrophenol + beta-D-xylopyranose [Li 2000b]; phenyl-beta-D-xylopyranoside + H2O -> phenol + beta-D-xylopyranose [Li 2000b]
Inhibitors (-) in Trichoderma koningii: beta-D-xylose (moderate product inhibition, Ki: 5 mM) [Li 2000a]
KM in Trichoderma koningii: 0.02 mM for 2,4-dinitrophenyl beta-D-xylopyranoside [Li 2000a]; 0.02 mM for 4-chloro-2-nitrophenyl beta-D-xylopyranoside [Li 2000a]; 0.03 mM for o-nitrophenyl beta-D-xylopyranoside [Li 2000a]; 0.04 mM for p-nitrophenyl beta-D-xylopyranoside [Li 2000a]; 7.5 mM for p-nitrophenyl-alpha-L-arabinopyranoside [Li 2000a]; 0.02 mM for 4-chloro-2-nitrophenyl-beta-D-xylopyranoside (pH 4.2, 25°C) [Li 2000b]; 0.024 mM for 2,4-dinitrophenyl-beta-D-xylopyranoside (pH 4.2, 25°C) [Li 2000b]; 0.028 mM for 2-nitrophenyl-beta-D-xylopyranoside (pH 4.2, 25°C) [Li 2000b]; 0.042 mM for 4-nitrophenyl-beta-D-xylopyranoside (pH 4.2, 25°C) [Li 2000b]; 0.065 mM for 3-nitrophenyl-beta-D-xylopyranoside (pH 4.2, 25°C) [Li 2000b]; 0.067 mM for 2,5-dinitrophenyl-beta-D-xylopyranoside (pH 4.2, 25°C) [Li 2000b]; 0.073 mM for 3,4-dinitrophenyl-beta-D-xylopyranoside (pH 4.2, 25°C) [Li 2000b]; 0.08 mM for 4-cyanophenyl-beta-D-xylopyranoside (pH 4.2, 25°C) [Li 2000b]; 0.73 mM for phenyl-beta-D-xylopyranoside (pH 4.2, 25°C) [Li 2000b]
kcat in Trichoderma koningii: 3.04 s-1 for 4-nitrophenyl-beta-D-xylopyranoside (pH 4.2, 25°C) [Li 2000b]; 3.28 s-1 for 4-cyanophenyl-beta-D-xylopyranoside (pH 4.2, 25°C) [Li 2000b]; 3.48 s-1 for 2-nitrophenyl-beta-D-xylopyranoside (pH 4.2, 25°C) [Li 2000b]; 3.89 s-1 for 2,4-dinitrophenyl-beta-D-xylopyranoside (pH 4.2, 25°C) [Li 2000b]; 3.9 s-1 for 4-chloro-2-nitrophenyl-beta-D-xylopyranoside (pH 4.2, 25°C) [Li 2000b]; 4.72 s-1 for 2,5-dinitrophenyl-beta-D-xylopyranoside (pH 4.2, 25°C) [Li 2000b]; 4.8 s-1 for 3,4-dinitrophenyl-beta-D-xylopyranoside (pH 4.2, 25°C) [Li 2000b]; 5.13 s-1 for phenyl-beta-D-xylopyranoside (pH 4.2, 25°C) [Li 2000b]; 5.22 s-1 for 3-nitrophenyl-beta-D-xylopyranoside (pH 4.2, 25°C) [Li 2000b]
Specific activity in Trichoderma koningii: 3.02 µmol/min/mg [Li 2000a]
Localisation in Trichoderma koningii: extracellular [Li 2000a, Li 2000b]
Source tissue in Trichoderma koningii: mycelium (induced enzyme production by addition of 1% xylan and 0.1% xylose in the medium) [Li 2000a]
Post-translational modification in Trichoderma koningii: glycoprotein [Li 2000a]
Subunits in Trichoderma koningii: monomer (1 * 100000-105000, gel filtration, SDS-PAGE) [Li 2000a]
Molecular weight in Trichoderma koningii: 100000-105000 Da (gel filtration, SDS-PAGE) [Li 2000a]
pH optimum in Trichoderma koningii: 3.5-4 [Li 2000a]
Temperature optimum in Trichoderma koningii: 60 °C [Li 2000a]
pH stability in Trichoderma koningii: 2.5-7.4 (at 37°C, very unstable below pH 1.7 and above pH 9.5) [Li 2000a]
Thermal stability in Trichoderma koningii: 60 °C (quite stable below) [Li 2000a]
Organic solvents in Trichoderma koningii: acetonitrile (stable in the presence of 20%, v/v) [Li 2000a]; Methanol (stable in the presence of alcohols, 20%, v/v) [Li 2000a]
Purification in Trichoderma koningii: near homogeneity, anion exchange chromatography [Li 2000a]
Application in Trichoderma koningii: synthesis (synthesis of a group of uncommon xylosides via the transxylosylation activity) [Li 2000a]

Protein in Enterobacter sp.: V5J3M5 [Campos 2014]; V5J3M5 (enrichment culture clone nf1B6) [Ontanon 2018]
Substrates and products in Enterobacter sp.: 4-nitrophenyl beta-D-xylopyranoside + H2O -> 4-nitrophenol + beta-D-xylopyranose [Campos 2014, Ontanon 2018]; 4-nitrophenyl alpha-L-arabinofuranoside + H2O -> 4-nitrophenol + alpha-L-arabinofuranose [Ontanon 2018]; xylan + H2O -> beta-D-xylose + ? (low levels of activity on commercial xylan were also observed, mainly on the soluble fraction) [Ontanon 2018]; xylobiose + H2O -> 2 beta-D-xylose [Ontanon 2018]; xylohexaose + H2O -> beta-D-xylose + ? [Ontanon 2018]; xylooligosaccharide + H2O -> beta-D-xylose + ? (the enzyme hydrolyzes xylooligosaccharides, up to degree of polymerization 6, with higher activity towards longer xylooligosaccharide) [Ontanon 2018]; xylopentaose + H2O -> beta-D-xylose + ? [Ontanon 2018]; xylotetraose + H2O -> beta-D-xylose + ? [Ontanon 2018]; xylotriose + H2O -> beta-D-xylose + ? [Ontanon 2018]
Inhibitors (-) in Enterobacter sp.: alpha-L-arabinofuranose (competitive) [Ontanon 2018]; beta-D-xylose (competitive) [Ontanon 2018]; D-glucose (non-competitive) [Ontanon 2018]
Ki in Enterobacter sp.: 79 mM for beta-D-xylose (40°C, pH 6.5) [Ontanon 2018]; 102 mM for alpha-L-arabinofuranose (40°C, pH 6.5) [Ontanon 2018]; 350 mM for D-glucose (40°C, pH 6.5) [Ontanon 2018]
KM in Enterobacter sp.: 2.92 mM for 4-nitrophenyl-beta-D-xylopyranoside (at pH 6.0 and 40°C) [Campos 2014]; 9.9 mM for xylohexaose (40°C, pH 6.5) [Ontanon 2018]; 10.3 mM for 4-nitrophenyl beta-D-xylopyranoside (40°C, pH 6.5) [Ontanon 2018]; 12.3 mM for xylopentaose (40°C, pH 6.5) [Ontanon 2018]; 18.4 mM for xylotetraose (40°C, pH 6.5) [Ontanon 2018]; 18.6 mM for xylotriose (40°C, pH 6.5) [Ontanon 2018]; 21.2 mM for xylobiose (40°C, pH 6.5) [Ontanon 2018]
kcat in Enterobacter sp.: 1.9 s-1 for xylobiose (40°C, pH 6.5) [Ontanon 2018]; 3 s-1 for xylotriose (40°C, pH 6.5) [Ontanon 2018]; 5.6 s-1 for xylohexaose (40°C, pH 6.5) [Ontanon 2018]; 5.8 s-1 for xylopentaose (40°C, pH 6.5) [Ontanon 2018]; 6 s-1 for xylotetraose (40°C, pH 6.5) [Ontanon 2018]
kcat/KM in Enterobacter sp.: 0.09 mM-1 s-1 for xylobiose (40°C, pH 6.5) [Ontanon 2018]; 0.16 mM-1 s-1 for xylotriose (40°C, pH 6.5) [Ontanon 2018]; 0.33 mM-1 s-1 for xylotetraose (40°C, pH 6.5) [Ontanon 2018]; 0.47 mM-1 s-1 for xylopentaose (40°C, pH 6.5) [Ontanon 2018]; 0.57 mM-1 s-1 for xylohexaose (40°C, pH 6.5) [Ontanon 2018]
pH optimum in Enterobacter sp.: 6 [Campos 2014]; 6.5 [Ontanon 2018]
pH range in Enterobacter sp.: 5-8 (about 5% activity at pH 5.0, about 90% activity at pH 5.5, 100% activity at pH 6.0, about 90% activity at pH 6.5, about 80% activity at pH 7.0, about 70% activity at pH 7.5, about 65% activity at pH 8.0) [Campos 2014]
Temperature optimum in Enterobacter sp.: 40 °C [Campos 2014, Ontanon 2018]
Temperature range in Enterobacter sp.: 30-50 °C (about 80% activity at 30°C, about 98% activity at 35°C, 100% activity at 40°C, about 60% activity at 45°C, about 37% activity at 50°C) [Campos 2014]
Thermal stability in Enterobacter sp.: 40 °C (t1/2: 58.73h) [Ontanon 2018]; 45 °C (t1/2: 5.71 h) [Ontanon 2018]; 50 °C (t1/2: 0.14 h, without Ca2+, the addition of Ca2+ improves enzyme stability at 50 °C) [Ontanon 2018]; 50 °C (t1/2: 0.51 h, 10 mM Ca2+) [Ontanon 2018]; 50 °C (t1/2: 0.6 h, 5 mM Ca2+) [Ontanon 2018]; 50 °C (t1/2: 0.64 h, 1 mM Ca2+) [Ontanon 2018]
Cloning in Enterobacter sp.: expressed in Escherichia coli BL21(DE3) cells [Campos 2014]; expression in Escherichia coli BL21 [Ontanon 2018]
Application in Enterobacter sp.: the enzyme can be a suitable additive for hemicellulases in long-term hydrolysis reactions. Because of its moderate inhibition by monomeric sugars but its high inhibition by ethanol, the enzyme can be particularly more useful in separate hydrolysis and fermentation than in simultaneous saccharification and co-fermentation or consolidated bioprocessing [Ontanon 2018]
Names used in Enterobacter sp.: 1.4-beta-D-xylanase, exo-type [Campos 2014]; beta-xylosidase [Campos 2014]; EcXyl43 beta-xylosidase [Ontanon 2018]

Protein in Rasamsonia emersonii: studied in [Rasmussen 2006, Tuohy 1993]
Reaction and mechanism in Rasamsonia emersonii: (Xylbeta(1-4))x + H2O = beta-D-xylopyranose + (Xylbeta(1-4))x-1 (active site residues are D242 and E441) [Rasmussen 2006]
Substrates and products in Rasamsonia emersonii: 4-nitrophenyl beta-D-xylopyranoside + H2O -> 4-nitrophenol + beta-D-xylose [Rasmussen 2006]; vinasse + H2O -> D-xylose + ? (by-product of ethanol fermentation; product: 12.1% release of xylose by enzyme alone, combination of enzyme and the multicomponent enzyme product Ultraflo L results in 41.9% release of xylose) [Rasmussen 2006]; xylobiose + H2O -> 2 beta-D-xylose (product: hydrolysis via retention of anomeric configuration) [Rasmussen 2006]; xylohexaose + H2O -> beta-D-xylose [Rasmussen 2006]; xylopentaose + H2O -> beta-D-xylose [Rasmussen 2006]; xylotetraose + H2O -> xylotriose + beta-D-xylose [Rasmussen 2006]; xylotriose + 2 H2O -> 3 D-xylose [Rasmussen 2006]; 2-nitrophenyl xylopyranoside + H2O -> 2-nitrophenol + xylopyranose [Tuohy 1993]; 4-nitrophenyl xylopyranoside + H2O -> 4-nitrophenol + xylopyranose [Tuohy 1993]; xylan + H2O -> xylose (lenzing xylan or wheat straw xylan) [Tuohy 1993]; xylobiose + H2O -> 2 D-xylose [Tuohy 1993]
KM in Rasamsonia emersonii: 0.06 mM for 4-nitrophenyl-beta-D-xylopyranoside (pH 4.0, 40°C) [Rasmussen 2006]; 0.09 mM for xylohexaose (pH 4.0, 40°C) [Rasmussen 2006]; 0.13 mM for xylopentaose (pH 4.0, 40°C) [Rasmussen 2006]; 0.15 mM for xylotetraose (pH 4.0, 40°C) [Rasmussen 2006]; 0.17 mM for xylotriose (pH 4.0, 40°C) [Rasmussen 2006]; 0.19 mM for xylobiose (pH 4.0, 40°C) [Rasmussen 2006]; 0.1 mM for 2-nitrophenyl xylopyranoside (pH 5, 50°C, xylanase I) [Tuohy 1993]; 0.13 mM for 4-nitrophenyl xylopyranoside (pH 5, 50°C, xylanase I) [Tuohy 1993]
kcat in Rasamsonia emersonii: 0.002 s-1 for xylobiose (pH 4.0, 40°C) [Rasmussen 2006]; 0.0029 s-1 for xylohexaose (pH 4.0, 40°C) [Rasmussen 2006]; 0.0034 s-1 for xylopentaose (pH 4.0, 40°C) [Rasmussen 2006]; 0.0036 s-1 for xylotetraose (pH 4.0, 40°C) [Rasmussen 2006]; 0.0037 s-1 for xylotriose (pH 4.0, 40°C) [Rasmussen 2006]; 0.017 s-1 for 4-nitrophenyl-beta-D-xylopyranoside (pH 4.0, 40°C) [Rasmussen 2006]; 96 s-1 for 2-nitrophenyl xylopyranoside (pH 5, 50°C, xylanase I) [Tuohy 1993]; 426 s-1 for 4-nitrophenyl xylopyranoside (pH 5, 50°C, xylanase I) [Tuohy 1993]
kcat/KM in Rasamsonia emersonii: 1066 mM-1 s-1 for 2-nitrophenyl xylopyranoside (pH 5, 50°C, xylanase I) [Tuohy 1993]; 3275 mM-1 s-1 for 4-nitrophenyl xylopyranoside (pH 5, 50°C, xylanase I) [Tuohy 1993]
Specific activity in Rasamsonia emersonii: 3390 µmol/min/mg (pH 4.0, 60°C) [Rasmussen 2006]; 3 µmol/min/mg (substrate: 4-nitrophenyl xylopyranoside, pH 5, 50°C, xylanase II) [Tuohy 1993]; 3.6 µmol/min/mg (substrate: 4-nitrophenyl-4-O-beta-D-xylopyranosyl-beta-D-xylopyranose, pH 5, 50°C, xylanase II) [Tuohy 1993]; 44.8 µmol/min/mg (substrate: 2-nitrophenyl xylopyranoside, pH 5, 50°C, xylanase II) [Tuohy 1993]
Localisation in Rasamsonia emersonii: extracellular [Tuohy 1993]
Subunits in Rasamsonia emersonii: dimer (2 * 97500, SDS-PAGE) [Tuohy 1993]
Molecular weight in Rasamsonia emersonii: 97500 Da [Tuohy 1993]; 181000 Da (gel filtration) [Tuohy 1993]
pH optimum in Rasamsonia emersonii: 3-3.5 [Rasmussen 2006]; 3.5 [Tuohy 1993]
pH range in Rasamsonia emersonii: 4.5 (50% residual activity) [Rasmussen 2006]
Temperature optimum in Rasamsonia emersonii: 60 °C [Rasmussen 2006]
pI in Rasamsonia emersonii: 8.9 (isoelectric focusing) [Tuohy 1993]
Thermal stability in Rasamsonia emersonii: 60 °C (stable up to) [Rasmussen 2006]; 80 °C (30 min, complete inactivation) [Rasmussen 2006]
Crystal structure in Rasamsonia emersonii: homology modeling of structure [Rasmussen 2006]
Cloning in Rasamsonia emersonii: expression in Aspergillus oryzae [Rasmussen 2006]
Names used in Rasamsonia emersonii: betaXTE [Rasmussen 2006]; Xyl I [Tuohy 1993]

Protein in Geobacillus thermoleovorans: xyl (Q2I2N4) [Rohman 2007, Wagschal 2009, Rohman 2018]
Substrates and products in Geobacillus thermoleovorans: 4-methylumbelliferyl-alpha-L-arabinofuranoside + H2O -> 4-methylumbelliferol + alpha-L-arabinofuranose [Wagschal 2009]; 4-methylumbelliferyl-beta-D-xylopyranoside + H2O -> 4-methylumbelliferol + beta-D-xylose (substrate inhibition) [Wagschal 2009]; 4-nitrophenyl alpha-L-arabinofuranoside + H2O -> 4-nitrophenol + alpha-L-arabinofuranose (greater catalytic efficiency for hydrolysis of 4-nitrophenyl-alpha-L-arabinofuranoside than of 4-nitrophenyl-beta-D-xylopyranoside) [Wagschal 2009]; 4-nitrophenyl beta-D-xylopyranoside + H2O -> 4-nitrophenol + beta-D-xylopyranose (greater catalytic efficiency for hydrolysis of 4-nitrophenyl-alpha-L-arabinofuranoside than of 4-nitrophenyl-beta-D-xylopyranoside) [Wagschal 2009]; beechwood arabinoxylan + H2O -> D-xylose + ? [Wagschal 2009]; birch arabinoxylan + H2O -> D-xylose + ? [Wagschal 2009]; xylobiose + H2O -> 2 D-xylose [Wagschal 2009]; xylopentaose + H2O -> 5 D-xylose [Wagschal 2009]; xylotriose + H2O -> 3 D-xylose [Wagschal 2009]
Inhibitors (-) in Geobacillus thermoleovorans: 4-methylumbelliferyl-alpha-L-arabinofuranoside (substrate inhibition) [Wagschal 2009]; 4-methylumbelliferyl-beta-D-xylopyranoside (substrate inhibition) [Wagschal 2009]; D-xylose (competitive) [Wagschal 2009]; L-arabinose (competitive) [Wagschal 2009]; D-xylose [Rohman 2018]; L-arabinose [Rohman 2018]
Ki in Geobacillus thermoleovorans: 6.8 mM for L-arabinose (pH 6.2, 40°C) [Wagschal 2009]; 76 mM for D-xylose (pH 6.2, 40°C) [Wagschal 2009]
KM in Geobacillus thermoleovorans: 0.081 mM for 4-methylumbelliferyl-alpha-L-arabinofuranoside (pH 6.2, 40°C) [Wagschal 2009]; 0.366 mM for 4-methylumbelliferyl-beta-D-xylopyranoside (pH 6.2, 40°C) [Wagschal 2009]; 0.497 mM for 4-nitrophenyl-alpha-L-arabinofuranoside (pH 6.2, 40°C) [Wagschal 2009]; 0.55 mM for 4-nitrophenyl-beta-D-xylopyranoside (pH 6.2, 40°C) [Wagschal 2009]; 5.09 mM for xylotriose (pH 6.2, 40°C) [Wagschal 2009]; 12.8 mM for xylobiose (pH 6.2, 40°C) [Wagschal 2009]
kcat in Geobacillus thermoleovorans: 0.02 s-1 for xylotriose (pH 6.2, 40°C) [Wagschal 2009]; 0.065 s-1 for xylobiose (pH 6.2, 40°C) [Wagschal 2009]; 0.18 s-1 for 4-nitrophenyl-beta-D-xylopyranoside (pH 6.2, 40°C) [Wagschal 2009]; 0.208 s-1 for 4-methylumbelliferyl-beta-D-xylopyranoside (pH 6.2, 40°C) [Wagschal 2009]; 0.233 s-1 for 4-methylumbelliferyl-alpha-L-arabinofuranoside (pH 6.2, 40°C) [Wagschal 2009]; 1.18 s-1 for 4-nitrophenyl-alpha-L-arabinofuranoside (pH 6.2, 40°C) [Wagschal 2009]
kcat/KM in Geobacillus thermoleovorans: 0.0039 mM-1 s-1 for xylotriose (pH 6.2, 40°C) [Wagschal 2009]; 0.0051 mM-1 s-1 for xylobiose (pH 6.2, 40°C) [Wagschal 2009]; 0.33 mM-1 s-1 for 4-nitrophenyl-beta-D-xylopyranoside (pH 6.2, 40°C) [Wagschal 2009]; 0.57 mM-1 s-1 for 4-methylumbelliferyl-beta-D-xylopyranoside (pH 6.2, 40°C) [Wagschal 2009]; 2.37 mM-1 s-1 for 4-nitrophenyl-alpha-L-arabinofuranoside (pH 6.2, 40°C) [Wagschal 2009]; 2.88 mM-1 s-1 for 4-methylumbelliferyl-alpha-L-arabinofuranoside (pH 6.2, 40°C) [Wagschal 2009]
Subunits in Geobacillus thermoleovorans: x * 61500, calculated including His-tag [Rohman 2007]; x * 58100, calculated [Wagschal 2009]
Molecular weight in Geobacillus thermoleovorans: 61500 Da (x * 61500, calculated including His-tag) [Rohman 2007]; 58100 Da (x * 58100, calculated) [Wagschal 2009]
pH optimum in Geobacillus thermoleovorans: 5 [Wagschal 2009]
Thermal stability in Geobacillus thermoleovorans: 54 °C (stable up to) [Wagschal 2009]; 57.5 °C (half-life 35 min) [Wagschal 2009]
Crystal structure in Geobacillus thermoleovorans: two crystal forms. Bipyramid shaped crystals of space group P432121, diffraction to 1.55 A, and rectangular crystals of space group P21, diffracting to 1.8 A resolution [Rohman 2007]; hanging-drop vapor-diffusion method at 10°C, crystal structures of the enzyme in the unliganded form and with bound products, at 1.7 A resolution. The structures are very similar to those of other enzymes belonging to glycoside hydrolase family 43. The monosaccharides are bound in very different ways. Arabinose preferentially binds in subsite -1, while xylose exclusively interacts with subsite +1 [Rohman 2018]
Cloning in Geobacillus thermoleovorans: expression in Escherichia coli, His-tag [Rohman 2007]; expression in Escherichia coli [Wagschal 2009]
Names used in Geobacillus thermoleovorans: beta-1,4-xylosidase [Rohman 2018]; GH43 beta-1,4-xylosidase [Rohman 2018]

Protein in Clostridium sp. BOH3: A0A024A6V9 [Li 2018a, Li 2018c]
Substrates and products in Clostridium sp. BOH3: 4-nitrophenyl alpha-D-xylopyranoside + H2O -> 4-nitrophenol + beta-D-xylopyranose [Li 2018a]; 4-nitrophenyl alpha-L-arabinopyranoside + H2O -> 4-nitrophenol + alpha-L-arabinose (3.2% activity compared to 4-nitrophenyl alpha-D-xylopyranoside) [Li 2018a]; beechwood xylan + H2O -> ? (1.8% activity compared to 4-nitrophenyl alpha-D-xylopyranoside) [Li 2018a]; birchwood xylan + H2O -> ? (1.8% activity compared to 4-nitrophenyl alpha-D-xylopyranoside) [Li 2018a]; xylobiose + H2O -> 2 D-xylose [Li 2018a]; xylopentaose + H2O -> ? [Li 2018a]; xylotetraose + H2O -> ? [Li 2018a]; xylotriose + H2O -> xylobiose + D-xylose [Li 2018a]; 4-nitrophenyl beta-D-xylopyranoside + H2O -> 4-nitrophenol + beta-D-xylopyranose [Li 2018c]
Metals and ions in Clostridium sp. BOH3: Ca2+ (148% activity at 1 mM) [Li 2018a]; Co2+ (139% activity at 1 mM) [Li 2018a]; Mn2+ (135% activity at 1 mM) [Li 2018a]; not influenced by Na+, K+ and Ni2+ [Li 2018a]; Zn2+ (enzyme activity can be enhanced more than 1.63times by addition of 0.1 mM Zn2+) [Li 2018a]; Ca2+ 0.1 mM, 1.2fold activation. 1 mM, 1.5fold activation [Li 2018c]; Co2+ 0.1 mM, 1.2fold activation. 1 mM, 1.4fold activation [Li 2018c]; Mn2+ 0.1 mM, 1.3fold activation [Li 2018c]; Zn2+ 0.1 mM, 1.6fold activation. 1 mM, 25% loss of activity [Li 2018c]
Activators (+) in Clostridium sp. BOH3: SDS (118% activity at 1 mM) [Li 2018a]; Tween 80 (120% activity at 1 mM) [Li 2018a]; SDS 1 mM, enhances activity to 118% [Li 2018c]; Tween-80 1 mM, enhances activity to 120% [Li 2018c]
Inhibitors (-) in Clostridium sp. BOH3: 4-Aminobenzoic acid (about 90% residual activity at 10 mM) [Li 2018a]; Ag+ (complete inhibition at 0.1 mM) [Li 2018a]; EDTA (about 45% residual activity at 10 mM) [Li 2018a]; Fe2+ (about 70% residual activity at 1 mM) [Li 2018a]; Hg2+ (complete inhibition at 0.1 mM) [Li 2018a]; Zn2+ (about 75% residual activity at 1 mM) [Li 2018a]; 4-Aminobenzoate 1 mM, 20% inhibition [Li 2018c]; Ag+ 0.1 mM, complete loss of activity [Li 2018c]; Cu2+ 1 mM, 10% loss of activity [Li 2018c]; EDTA 0.1 mM, 60% loss of activity. 1 mM, 10% loss of activity [Li 2018c]; Fe2+ 1 mM, 30% loss of activity [Li 2018c]; Hg2+ 0.1 mM, complete loss of activity [Li 2018c]; Zn2+ 0.1 mM, 1.6fold activation. 1 mM, 25% loss of activity [Li 2018c]
KM in Clostridium sp. BOH3: 2.71 mM for 4-nitrophenyl alpha-D-xylopyranoside (at pH 6.0 and 40°C) [Li 2018a]
Subunits in Clostridium sp. BOH3: x * 61000, calculated from amino acid sequence [Li 2018a]; x * 80000, thioredoxin-tagged enzyme, SDS-PAGE [Li 2018a]
pH optimum in Clostridium sp. BOH3: 5-6 [Li 2018a]
Temperature optimum in Clostridium sp. BOH3: 40 °C [Li 2018a]; 40 [Li 2018c]
Thermal stability in Clostridium sp. BOH3: 50 °C (the enzyme keeps almost 100% of its initial activity when incubating below 50°C for 2 h at pH 6.0) [Li 2018a]
Cloning in Clostridium sp. BOH3: the recombinant enzyme is expressed in Escherichia coli [Li 2018c]
Application in Clostridium sp. BOH3: biofuel production application of this recombinant beta-xylosidase together with xylanase improves xylan hydrolysis efficiency, thus leading to increased biofuels productivity [Li 2018c]
Names used in Clostridium sp. BOH3: beta-xylosidase [Li 2018a]; Bxyl [Li 2018a]
pH Optimum in Clostridium sp. BOH3: 5 6 [Li 2018c]

Protein in Mycothermus thermophilus: studied in [Zanoelo 2004a, Zanoelo 2004b]
Substrates and products in Mycothermus thermophilus: 4-nitrophenyl beta-D-glucopyranoside + H2O -> 4-nitrophenol + beta-D-glucose [Zanoelo 2004a]; 4-nitrophenyl beta-D-xylopyranoside + H2O -> 4-nitrophenol + beta-D-xylose (specific for) [Zanoelo 2004a]; specific enzyme, no activity with 4-nitrophenyl-beta-D-galactopyranoside, 4-nitrophenyl-alpha-L-arabinopyranoside, 2-nitrophenyl-beta-D-galactopyranoside, carboxymethyl-cellulose, avicel, or xylan [Zanoelo 2004a]; 4-nitrophenyl beta-D-glucopyranoside + H2O -> 4-nitrophenol + D-glucose [Zanoelo 2004b]; 4-nitrophenyl beta-D-xylopyranoside + H2O -> 4-nitrophenol + D-xylose [Zanoelo 2004b]; xylobiose + H2O -> 2 D-xylose [Zanoelo 2004b]; xylotetraose + 3 H2O -> 4 D-xylose [Zanoelo 2004b]; xylotriose + 2 H2O -> 3 D-xylose [Zanoelo 2004b]
Metals and ions in Mycothermus thermophilus: the enzyme is not affected by Mg2+, Al3+, Co2+, Mn2+, Cu2+, K+, Ba2+, and Fe2+ [Zanoelo 2004a]
Activators (+) in Mycothermus thermophilus: Ca2+ (strong activation, and has a slight thermostabilizing effect) [Zanoelo 2004a]; Ca2+ (beta-D-xylosidase activity is strongly stimulated and protected against heat inactivation by calcium ions) [Zanoelo 2004b]
Inhibitors (-) in Mycothermus thermophilus: Ag+ (complete inhibition at 1 mM) [Zanoelo 2004a]; EDTA (20% inhibition at 1 mM) [Zanoelo 2004a]; Hg2+ (91% inhibition at 1 mM) [Zanoelo 2004a]; the enzyme is very tolerant to inhibition by D-xylose and is not affected up to 200 mM D-xylose [Zanoelo 2004a]; Zn2+ (22% inhibition at 1 mM) [Zanoelo 2004a]; Ag+ (1 mM, 100% inhibition) [Zanoelo 2004b]; EDTA (1 mM, 20% inhibition) [Zanoelo 2004b]; Hg2+ (1 mM, 91% inhibition) [Zanoelo 2004b]; not inhibitory: D-xylose up to 200 mM, Mg2+, Al3+, Co2+, Mn2+, Cu2+, K+, Ba2+, Fe2+ or Zn2+ at 1.0 mM, 2-mercaptoethanol [Zanoelo 2004b]; Zn2+ (1 mM, 22% inhibition) [Zanoelo 2004b]
KM in Mycothermus thermophilus: 0.5 mM for 4-nitrophenyl-beta-D-glucopyranoside (pH 5.0, 60°C) [Zanoelo 2004a]; 1.3 mM for 4-nitrophenyl-beta-D-xylopyranoside (pH 5.0, 60°C) [Zanoelo 2004a]; 0.5 mM for 4-nitrophenyl beta-D-glucopyranoside (pH 5.0, 60°C) [Zanoelo 2004b]; 1.3 mM for 4-nitrophenyl beta-D-xylopyranoside (pH 5.0, 60°C) [Zanoelo 2004b]
Specific activity in Mycothermus thermophilus: 65 µmol/min/mg (purified enzyme) [Zanoelo 2004a]; 65 µmol/min/mg (substrate 4-nitrophenyl beta-D-xylopyranoside, pH 5.0, 60°C) [Zanoelo 2004b]
Expression in Mycothermus thermophilus: up-regulated (expression is induced by growth on xylan) [Zanoelo 2004b]
Source tissue in Mycothermus thermophilus: mycelium [Zanoelo 2004a, Zanoelo 2004b]
Post-translational modification in Mycothermus thermophilus: glycoprotein (carbohydrate content 12%) [Zanoelo 2004b]
Subunits in Mycothermus thermophilus: monomer (1 * 45000, SDS-PAGE) [Zanoelo 2004b]
Molecular weight in Mycothermus thermophilus: 38000 Da (gel filtration) [Zanoelo 2004b]
pH optimum in Mycothermus thermophilus: 5 [Zanoelo 2004a, Zanoelo 2004b]
pH range in Mycothermus thermophilus: 4.5-7.5 (the activity drops sharply below pH 4.5 and above pH 7.0) [Zanoelo 2004a]; 5-6 [Zanoelo 2004b]
Temperature optimum in Mycothermus thermophilus: 60 °C [Zanoelo 2004a, Zanoelo 2004b]
Temperature range in Mycothermus thermophilus: 40-75 °C (about 20% of maximal activity at 40°C, 50% at 75°C) [Zanoelo 2004a]
Thermal stability in Mycothermus thermophilus: Ca2+ has a slight thermostabilizing effect [Zanoelo 2004a]; 50-60 °C (60 min, fully stable) [Zanoelo 2004a]; 65 °C (half-life is 11 min in absence of Ca2+, half-life is 30 min in presence of Ca2+) [Zanoelo 2004a]; 60 °C (1 h, absence of substrate, stable) [Zanoelo 2004b]; 65 °C (half-lives are 11 and 30 min in the absence or presence of calcium, respectively) [Zanoelo 2004b]
Purification in Mycothermus thermophilus: native enzyme 125fold from mycelium by heat treatment at 50°C, ammonium sulfate fractionation, gel filtration, and ion exchange chromatography [Zanoelo 2004a]
Names used in Mycothermus thermophilus: beta-D-xylosidase [Zanoelo 2004a]

Protein in Aspergillus awamori: studied in [Kormelink 1993, Eneyskaya 2007]; xlnD (Q4AEG8) (gene Xaw1) [Kurakake 2005]
Reaction and mechanism in Aspergillus awamori: (Xylbeta(1-4))x + H2O = beta-D-xylopyranose + (Xylbeta(1-4))x-1 (hydrolysis of 4-nitrophenyl-beta-D-xylopyranoside with overall retention of substrate anomeric configuration, double-displacement mechanism. Deglycosylation is the rate-limiting step for the enzymatic hydrolysis) [Eneyskaya 2007]
Natural substrates and products in Aspergillus awamori: xylo-oligosaccharides + H2O -> beta-D-xylose + ? (derived from xylan) [Kormelink 1993]; xylobiose + H2O -> beta-D-xylose + D-xylose [Kormelink 1993]
Substrates and products in Aspergillus awamori: p-nitrophenyl beta-D-xylopyranoside + H2O -> p-nitrophenol + beta-D-xylopyranose [Kormelink 1993]; xylotetraose + H2O -> xylotriose + beta-D-xylose (no transferase activity) [Kormelink 1993]; xylotriose + H2O -> beta-D-xylose + xylobiose [Kormelink 1993]; 4-nitrophenyl beta-D-xylopyranoside + H2O -> 4-nitrophenol + beta-D-xylose [Kurakake 2005]; the enzyme also performs transxylosylation reactions producing xylopentaose, xylotetraose, and xylotriose from xylobiose and xylose, the enzyme is active with various acceptors, e.g. alcohols, sugar alcohols, phenols, hydroxybenzylalcohols, and disaccharides, detailed overview [Kurakake 2005]; 4-nitrophenyl alpha-L-arabinofuranoside + H2O -> 4-nitrophenol + alpha-L-arabinofuranose [Eneyskaya 2007]; 4-nitrophenyl beta-D-fucopyranoside + H2O -> 4-nitrophenol + beta-D-fucose [Eneyskaya 2007]; 4-nitrophenyl beta-D-glucopyranoside + H2O -> 4-nitrophenol + beta-D-glucose [Eneyskaya 2007]; 4-nitrophenyl beta-D-xylopyranoside + H2O -> 4-nitrophenol + beta-D-xylopyranose (hydrolysis with overall retention of substrate anomeric configuration) [Eneyskaya 2007]; no substrate: 4-nitrophenyl beta-D-galactopyranoside, 4-nitrophenyl-alpha-D-glucopyranoside, 4-nitrophenyl-beta-D-xylopyranoside [Eneyskaya 2007]
Inhibitors (-) in Aspergillus awamori: Ag+ (nearly complete inhibition) [Kormelink 1993]; Hg2+ (50% inhibition) [Kormelink 1993]; Pb2+ (24% inhibition) [Kormelink 1993]
KM in Aspergillus awamori: 0.25 mM for 4-nitrophenyl-beta-D-xylopyranoside (pH 4.5, 37°C) [Eneyskaya 2007]; 6.8 mM for 4-nitrophenyl-alpha-L-arabinofuranoside (pH 4.5, 37°C) [Eneyskaya 2007]; 55 mM for 4-nitrophenyl-beta-D-glucopyranoside (pH 4.5, 37°C) [Eneyskaya 2007]; 64 mM for 4-nitrophenyl-beta-D-fucopyranoside (pH 4.5, 37°C) [Eneyskaya 2007]
kcat in Aspergillus awamori: 0.001 s-1 for 4-nitrophenyl-beta-D-fucopyranoside (pH 4.5, 37°C) [Eneyskaya 2007]; 0.24 s-1 for 4-nitrophenyl-beta-D-glucopyranoside (pH 4.5, 37°C) [Eneyskaya 2007]; 17.5 s-1 for 4-nitrophenyl-beta-D-xylopyranoside (pH 4.5, 37°C) [Eneyskaya 2007]; 31.5 s-1 for 4-nitrophenyl-alpha-L-arabinofuranoside (pH 4.5, 37°C) [Eneyskaya 2007]
Specific activity in Aspergillus awamori: 34.1 µmol/min/mg [Kormelink 1993]
Localisation in Aspergillus awamori: extracellular [Kormelink 1993]
Source tissue in Aspergillus awamori: cell culture [Kormelink 1993]
Post-translational modification in Aspergillus awamori: glycoprotein [Kurakake 2005]
Subunits in Aspergillus awamori: monomer (1 * 110000, SDS-PAGE) [Kormelink 1993]; x * 87156, sequence calculation, x * 115000, SDS-PAGE [Kurakake 2005]
Molecular weight in Aspergillus awamori: 110000 Da (SDS-PAGE) [Kormelink 1993]; 87156 Da (x * 87156, sequence calculation, x * 115000, SDS-PAGE) [Kurakake 2005]; 115000 Da (x * 87156, sequence calculation, x * 115000, SDS-PAGE) [Kurakake 2005]
pH optimum in Aspergillus awamori: 6.5 [Kormelink 1993]; 5 (assay at) [Kurakake 2005]
Temperature optimum in Aspergillus awamori: 70 °C [Kormelink 1993]; 40 °C (assay at) [Kurakake 2005]
Thermal stability in Aspergillus awamori: 70 °C (stable up to) [Kormelink 1993]
Cloning in Aspergillus awamori: gene Xaw1, DNA and amino acid sequence determination and analysis [Kurakake 2005]
Purification in Aspergillus awamori: to homogeneity by 4step chromatography techniques [Kormelink 1993]; native enzyme by acetone precipitation, freeze-drying, gel filtration, anion exchange chromatography, and a second step of gel filtration [Kurakake 2005]
Names used in Aspergillus awamori: beta-xylosidase [Kurakake 2005]

References:
[Li 2000a] Li, Y.K.; Yao, H.J.; Cho, Y.T. Effective induction, purification and characterization of Trichoderma koningii G-39 beta-xylosidase with high transferase activity (2000), Biotechnol. Appl. Biochem., 31, 119-125.
[Kormelink 1993] Kormelink, F.J.M.; Searle-Van Leeuwen, M.J.F.; Wood, T.M.; Voragen, A.G.J. Purification and characterization of three endo-(1,4)-beta-xylanases and one beta-xylosidase from Aspergillus awamori (1993), J. Biotechnol., 27, 249-265.
[Li 2000b] Li, Y.K.; Yao, H.J.; Pan, I.H. Mechanistic study of beta-xylosidase from Trichoderma koningii G-39 (2000), J. Biochem., 127, 315-320.
[Kurakake 2005] Kurakake, M.; Fujii, T.; Yata, M.; Okazaki, T.; Komaki, T. Characteristics of transxylosylation by beta-xylosidase from Aspergillus awamori K4 (2005), Biochim. Biophys. Acta, 1726, 272-279.
[Zanoelo 2004a] Zanoelo, F.F.; Polizeli, M.L.; Terenzi, H.F.; Jorge, J.A. Purification and biochemical properties of a thermostable xylose-tolerant beta-D-xylosidase from Scytalidium thermophilum (2004), J. Ind. Microbiol. Biotechnol., 31, 170-176.
[Rohman 2007] Rohman, A.; van Oosterwijk, N.; Kralj, S.; Dijkhuizen, L.; Dijkstra, B.W.; Puspaningsih, N.N. Purification, crystallization and preliminary X-ray analysis of a thermostable glycoside hydrolase family 43 beta-xylosidase from Geobacillus thermoleovorans IT-08 (2007), Acta Crystallogr. Sect. F, 63, 932-935.
[Eneyskaya 2007] Eneyskaya, E.V.; Ivanen, D.R.; Bobrov, K.S.; Isaeva-Ivanova, L.S.; Shabalin, K.A.; Savelev, A.N.; Golubev, A.M.; Kulminskaya, A.A. Biochemical and kinetic analysis of the GH3 family beta-xylosidase from Aspergillus awamori X-100 (2007), Arch. Biochem. Biophys., 457, 225-234.
[Rasmussen 2006] Rasmussen, L.E.; Sorensen, H.R.; Vind, J.; Vikso-Nielsen, A. Mode of action and properties of the beta-xylosidases from Talaromyces emersonii and Trichoderma reesei (2006), Biotechnol. Bioeng., 94, 869-876.
[Wagschal 2009] Wagschal, K.; Heng, C.; Lee, C.; Robertson, G.; Orts, W.; Wong, D. Purification and characterization of a glycoside hydrolase family 43 beta-xylosidase from Geobacillus thermoleovorans IT-08 (2009), Appl. Biochem. Biotechnol., 155, 304-313.
[Campos 2014] Campos, E.; Negro Alvarez, M.J.; Sabaris di Lorenzo, G.; Gonzalez, S.; Rorig, M.; Talia, P.; Grasso, D.H.; Saez, F.; Manzanares Secades, P.; Ballesteros Perdices, M.; Cataldi, A.A. Purification and characterization of a GH43 beta-xylosidase from Enterobacter sp. identified and cloned from forest soil bacteria (2014), Microbiol. Res., 169, 213-220.
[Tuohy 1993] Tuohy, M. G.; Puls, J.; Claeyssens, M.; Vrsanska, M.; Coughlan, M.P. The xylan-degrading enzyme system of Talaromyces emersonii: novel enzymes with activity against aryl beta-D-xylosides and unsubstituted xylans (1993), Biochem. J., 290, 515-523.
[Zanoelo 2004b] Zanoelo, F.F.; Polizeli Md, M.d.e. .L.; Terenzi, H.F.; Jorge, J.A. Purification and biochemical properties of a thermostable xylose-tolerant beta-D-xylosidase from Scytalidium thermophilum (2004), J. Ind. Microbiol. Biotechnol., 31, 170-176 .
[Li 2018a] Li, T.; Wu, Y.; He, J. Heterologous expression, characterization and application of a new beta-xylosidase identified in solventogenic Clostridium sp. strain BOH3 (2018), Process Biochem., 67, 99-104 .
[Ontanon 2018] Ontanon, O.M.; Ghio, S.; Marrero Diaz de Villegas, R.; Piccinni, F.E.; Talia, P.M.; Cerutti, M.L.; Campos, E. EcXyl43 beta-xylosidase molecular modeling, activity on natural and artificial substrates, and synergism with endoxylanases for lignocellulose deconstruction (2018), Appl. Microbiol. Biotechnol., 102, 6959-6971 .
[Rohman 2018] Rohman, A.; van Oosterwijk, N.; Puspaningsih, N.N.T.; Dijkstra, B.W. Structural basis of product inhibition by arabinose and xylose of the thermostable GH43 beta-1,4-xylosidase from Geobacillus thermoleovorans IT-08 (2018), PLoS ONE, 13, e0196358 .
[Li 2018c] Li, T.; Wu, Y.; He, J. Heterologous expression, characterization and application of a new beta-xylosidase identified in solventogenic Clostridium sp. strain BOH3 (2018), Proc. Biochem., 67, 99-104 .